Ligands:
pamrevlumab (antibody, binding, selective; pKd 10.0; human; PMID 21284856)
pamrevlumab (antibody, binding, selective; pKd 9.5; rat; PMID 21284856)

Target: connective tissue growth factor